Text mining of the figure suggests these Homo sapiens genes: EGFR, GRB2, PTEN

Caption: EGFR signaling pathway. Ligand binding induces dimerization and activates the EGFR. Subsequent autophosphorylation of tyrosine residues activates downstream signaling. In the Ras-Raf-MEK-MAPK, one axis of the EGFR signaling cascade, an adaptor protein complex composed of growth factor receptor-bound protein 2 adapter protein (Grb2), which harbors a tyrosine phosphate-docking site, and son of sevenless (SOS), a Ras GDP/GTP exchange factor, then activates the Ras GTPase. After activation, Ras (i.e., KRas) recruits and activates the serine protein Raf (i.e., B-Raf), and subsequent phosphorylation and activation of MEK and then MAPK occurs, resulting in activation of transcription factors in the cell nucleus. The Ras-Raf-MAPK signaling pathway is thought to control cell growth, differentiation, and survival (?apoptosis). The other axis of the EGFR signaling cascade that is important in colorectal carcinogenesis is the PI3K-AKT pathway. Once the EFGR tyrosine residues are phosphorylated, PI3K is translocated to the cell membrane and binds to tyrosine phosphate (through its adaptor subunit p85) which triggers the PI3K catalytic subunit p110 to produce phosphatidylinositol-3,4,5-triphosphate (PIP3). PI3K then promotes AKT activation. Activated AKT (p-AKT), present within the cytoplasm, then activates various targets that result in cell growth, proliferation, and survival (paralleling the Ras-Raf-MEK-MAPK signaling pathway). Importantly, these two axes are closely related and have some overlap. For example, the p110 subunit of PI3K can also be activated via interaction with Ras. Of note, phosphatase with tensin homology (PTEN) is a phosphatase that converts PIP3 back to phosphatidylinositol (4, 5) bisphosphate (PIP2), thereby negatively regulating the PI3K-AKT pathway.
Paper: EGFR Signaling in Colorectal Carcinoma. Alyssa M. Krasinskas. Patholog Res Int. 2011;2011:932932. PMC3042643, F1
Pathway figure: EGFR signaling pathway
